4-[[(3S)-4-Amino-3-hydroxybutyl]-hydroxyamino]-4-oxobutanoic acid
KEGG compound C23090

Properties:
* Formula: C8H16N2O5
* Exact mass: 220.1059
* Mol weight: 220.22

Pathways:
* Biosynthesis of various siderophores (map00975)
* Metabolic pathways (map01100)
* Biosynthesis of secondary metabolites (map01110)

Modules:
* Alcaligin biosynthesis, putrescine => alcaligin (M01056)

Cross-references:
* PubChem: 520621132
